Mouse Ext1 PMID:22556407
GO-CAM causal activity model. Organism: Mus musculus.

Activities:
1. activity of Ext1 [PMID 22556407]
   is causally upstream of or within step 2 (protein catabolic process) [PMID 22556407]

2. protein catabolic process
   input: Bmp4 [PMID 22556407]

3. activity of Ext1 [PMID 22556407]
   is causally upstream of or within step 4 (fibroblast growth factor receptor signaling pathway) [PMID 22556407]

4. fibroblast growth factor receptor signaling pathway
   part of: stem cell differentiation (part of mesodermal cell differentiation) [PMID 22556407]

5. activity of Ext1 [PMID 22556407]
   is causally upstream of or within step 6 (BMP signaling pathway) [PMID 22556407]

6. BMP signaling pathway
   part of: stem cell differentiation (part of mesodermal cell differentiation) [PMID 22556407]
Other statements:
- BMP signaling pathway
- Ext1
- fibroblast growth factor receptor signaling pathway
- mesodermal cell differentiation
- molecular_function
- stem cell differentiation

Gene products: Bmp4, Ext1